UCK2
Organism: Homo sapiens

Complexes listed under this subunit:
UCK2 x2 [PDB; PDB:1uei, PDB:1xrj, PDB:1ufq, PDB:6n54, PDB:1uj2, PDB:7sql, PDB:1udw, PDB:6n55]